Flavonoid biosynthesis in Ipomoea batatas (Sweet potato) (Convolvulus batatas)

Class: Secondary metabolite biosynthesis

Member: Chalcone--flavanone isomerase, gene CHI, UniProt Q8S911, EC 5.5.1.6
  a chalcone = a flavanone.
Member: Chalcone synthase DII, gene CHS-DII, UniProt Q9MB38, EC 2.3.1.74
  (E)-4-coumaroyl-CoA + 3 malonyl-CoA + 3 H(+) = 2',4,4',6'-tetrahydroxychalcone + 3 CO2 + 4 CoA [RHEA:11128]
Member: Chalcone synthase DIII, gene CHS-DIII, UniProt Q9MB37, EC 2.3.1.74
  (E)-4-coumaroyl-CoA + 3 malonyl-CoA + 3 H(+) = 2',4,4',6'-tetrahydroxychalcone + 3 CO2 + 4 CoA [RHEA:11128]
  Function: The primary product of this enzyme is 4,2',4',6'-tetrahydroxychalcone (also termed naringenin-chalcone or chalcone) which can under specific conditions spontaneously isomerize into naringenin.
Member: Chalcone synthase DIV, gene CHS-DIV, UniProt Q9MB36, EC 2.3.1.74
  (E)-4-coumaroyl-CoA + 3 malonyl-CoA + 3 H(+) = 2',4,4',6'-tetrahydroxychalcone + 3 CO2 + 4 CoA [RHEA:11128]
  Function: The primary product of this enzyme is 4,2',4',6'-tetrahydroxychalcone (also termed naringenin-chalcone or chalcone) which can under specific conditions spontaneously isomerize into naringenin.
Member: Chalcone synthase LF1, gene CHS-LF1, UniProt Q9MB33, EC 2.3.1.74
  (E)-4-coumaroyl-CoA + 3 malonyl-CoA + 3 H(+) = 2',4,4',6'-tetrahydroxychalcone + 3 CO2 + 4 CoA [RHEA:11128]
Member: Chalcone synthase LF2, gene CHS-LF2, UniProt Q9MB41, EC 2.3.1.74
  (E)-4-coumaroyl-CoA + 3 malonyl-CoA + 3 H(+) = 2',4,4',6'-tetrahydroxychalcone + 3 CO2 + 4 CoA [RHEA:11128]
  Function: The primary product of this enzyme is 4,2',4',6'-tetrahydroxychalcone (also termed naringenin-chalcone or chalcone) which can under specific conditions spontaneously isomerize into naringenin.
Member: Chalcone synthase LF3, gene CHS-LF3, UniProt Q9MB40, EC 2.3.1.74
  (E)-4-coumaroyl-CoA + 3 malonyl-CoA + 3 H(+) = 2',4,4',6'-tetrahydroxychalcone + 3 CO2 + 4 CoA [RHEA:11128]
  Function: The primary product of this enzyme is 4,2',4',6'-tetrahydroxychalcone (also termed naringenin-chalcone or chalcone) which can under specific conditions spontaneously isomerize into naringenin.
Member: Chalcone synthase LF4, gene CHS-LF4, UniProt Q9MB39, EC 2.3.1.74
  (E)-4-coumaroyl-CoA + 3 malonyl-CoA + 3 H(+) = 2',4,4',6'-tetrahydroxychalcone + 3 CO2 + 4 CoA [RHEA:11128]
